4-benzyloxy-3,5-dimethoxy-N-(1-(dimethylaminocyclopently)methyl)benzamide
Rattus norvegicus, Comparative Toxicogenomics Database, MeSH C532849

4-benzyloxy-3,5-dimethoxy-N-(1-(dimethylaminocyclopently)methyl)benzamide results in decreased activity of protein:
- Slc6a5 (PMID 21141920)
